# 26S proteasome complex
Organism: Homo sapiens
Complex Portal accession: CPX-5993
Also called: Proteasome Activator
Assembly: 33-mer heteromer

Multi-enzyme complex that functions as the primary degradation machinery for the selective turnover of surplus or damaged proteins within the cell. Proteins targeted for degradation are covalently labeled with polyubiquitin chains which are recognized and removed by the proteasome. The core contains the protease active sites (chymotrypsin-like, trypsin-like and peptidylglutamyl-peptide hydrolyzing) that perform the proteolysis reactions in an internal chamber. The regulatory particles act as a discriminating gateway for potential substrates. The base drives the mechanical substrate unfolding and translocation of the unstructured polypeptides into the degradation chamber of the core peptidase. The lid contains the deubiquitinating enzyme (DUB) PSMD14 that cleaves polyubiquitin chains from targeted substrates as an essential step in proteasomal substrate processing.

Properties: The 26S proteasome consists of one 20S core particle and two 19S regulatory particles (RPs). The 20S proteasome core is composed of 28 subunits that are arranged in four stacked rings, resulting in a barrel-shaped structure. The two outer rings of the core are each formed by seven alpha subunits, and the two central rings are each formed by seven beta subunits. The RP is divided into the lid and base assembly intermediates. The lid comprises nine PSMD subunits (PSMD3/6/7/8/11/12/13/14/SEM1) and the base comprises three PSMD subunits (PSMD1/2/ADRM1) and six AAA+ ATPases (PSMC1-6) which form a heterohexameric ring. PSMD4, which consists of an N-terminal von Willebrand factor A domain and multiple C-terminal ubiquitin-interacting motifs (UIM), connects the lid and the base. Molecular weight 2.5 MDa

Gene Ontology: thiol-dependent ubiquitin-specific protease activity (GO:0004843); ATPase activity (GO:0016887); proteasome-mediated ubiquitin-dependent protein catabolic process (GO:0043161); proteasome complex (GO:0000502); threonine-type endopeptidase activity (GO:0004298)

Components:
1. PSMD11 (26S proteasome non-ATPase regulatory subunit 11, UniProt O00231), 1 copy
2. PSMD12 (26S proteasome non-ATPase regulatory subunit 12, UniProt O00232), 1 copy
3. PSMD14 (Ubiquitin C-terminal hydrolase PSMD14, UniProt O00487), 1 copy
4. PSMA7 (Proteasome subunit alpha type-7, UniProt O14818), 1 copy
5. PSMD3 (26S proteasome non-ATPase regulatory subunit 3, UniProt O43242), 1 copy
6. PSMC3 (26S proteasome regulatory subunit 6A, UniProt P17980), 1 copy
7. PSMB1 (Proteasome subunit beta type-1, UniProt P20618), 1 copy
8. PSMA1 (Proteasome subunit alpha type-1, UniProt P25786), 1 copy
9. PSMA2 (Proteasome subunit alpha type-2, UniProt P25787), 1 copy
10. PSMA3 (Proteasome subunit alpha type-3, UniProt P25788), 1 copy
11. PSMA4 (Proteasome subunit alpha type-4, UniProt P25789), 1 copy
12. PSMA5 (Proteasome subunit alpha type-5, UniProt P28066), 1 copy
13. PSMB4 (Proteasome subunit beta type-4, UniProt P28070), 1 copy
14. PSMB6 (Proteasome subunit beta type-6, UniProt P28072), 1 copy
15. PSMB5 (Proteasome subunit beta type-5, UniProt P28074), 1 copy
16. PSMC2 (26S proteasome regulatory subunit 7, UniProt P35998), 1 copy
17. PSMC4 (26S proteasome regulatory subunit 6B, UniProt P43686), 1 copy
18. PSMD8 (26S proteasome non-ATPase regulatory subunit 8, UniProt P48556), 1 copy
19. PSMB3 (Proteasome subunit beta type-3, UniProt P49720), 1 copy
20. PSMB2 (Proteasome subunit beta type-2, UniProt P49721), 1 copy
21. PSMD7 (26S proteasome non-ATPase regulatory subunit 7, UniProt P51665), 1 copy
22. PSMD4 (26S proteasome non-ATPase regulatory subunit 4, UniProt P55036), 1 copy
23. SEM1 (26S proteasome complex subunit SEM1, UniProt P60896), 1 copy
24. PSMA6 (Proteasome subunit alpha type-6, UniProt P60900), 1 copy
25. PSMC1 (26S proteasome regulatory subunit 4, UniProt P62191), 1 copy
26. PSMC5 (26S proteasome regulatory subunit 8, UniProt P62195), 1 copy
27. PSMC6 (26S proteasome regulatory subunit 10B, UniProt P62333), 1 copy
28. PSMD2 (26S proteasome non-ATPase regulatory subunit 2, UniProt Q13200), 1 copy
29. PSMD6 (26S proteasome non-ATPase regulatory subunit 6, UniProt Q15008), 1 copy
30. ADRM1 (Proteasomal ubiquitin receptor ADRM1, UniProt Q16186), 1 copy
31. PSMB7 (Proteasome subunit beta type-7, UniProt Q99436), 1 copy
32. PSMD1 (26S proteasome non-ATPase regulatory subunit 1, UniProt Q99460), 1 copy
33. PSMD13 (26S proteasome non-ATPase regulatory subunit 13, UniProt Q9UNM6), 1 copy

EC: 3.4.19.12, 3.4.25.1
Reactome: R-HSA-177750, R-HSA-8866674
PDB structures: 5VFP, 5VFQ, 5VFR, 5VFS, 5VFT, 5VFU
EMDB maps: EMD-8668, EMD-8663, EMD-8664, EMD-8665, EMD-8666, EMD-8667
ChEMBL targets: CHEMBL2364701
Evidence: biological system reconstruction evidence based on inference from background scientific knowledge used in manual assertion (ECO:0005547)
References: PMID 29636472, PMID 19489727